ROBO2
Organism: Homo sapiens
Identifier: Q9HCK4
Protein name: Roundabout homolog 2

Regulation collected from pathway and interaction resources:
SLIT2 (Slit homolog 2 protein) activates ROBO2 [CellChatDB, CellPhoneDB, CellTalkDB, Fantom5, HPMR, HPRD, KEGG, Ramilowski2015, SIGNOR, Wang, connectomeDB2020, iTALK; PMID 10102268, 15130495, 29317497, 31217826, 14761655, 1, 16226035]
OLFM2 (Noelin-2) acts on ROBO2 [CellTalkDB, Cellinker, Fantom5, HPRD, Ramilowski2015, SPIKE, iTALK; PMID 16169070, 16713569]
ROBO2 (Roundabout homolog 2) acts on ROBO2 [HINT, connectomeDB2020; PMID 12504588, 30853216]
SLIT1 (Slit homolog 1 protein) activates ROBO2 [Cellinker, ICELLNET, KEGG, connectomeDB2020; PMID 21600986, 30547091]
SLIT3 (Slit homolog 3 protein) activates ROBO2 [CellTalkDB, Cellinker, Fantom5, HPRD, KEGG, Ramilowski2015, connectomeDB2020, iTALK; PMID 11754167, 31180321]
Signalling regulators without a cited paper, each activates ROBO2: ABL1 [KEGG]
E2F4 (Transcription factor E2F4) regulates transcription of ROBO2 [HTRIdb; PMID 17531812]
FOXP3 (Forkhead box protein P3) regulates transcription of ROBO2 [HTRIdb; PMID 20554955]
hsa-miR-145 targets the mRNA of ROBO2 [miRTarBase; PMID 21276775]
Binding partners, no direction known: CPE [HPRD, SPIKE; PMID 16169070, 16713569]; PPP1R1B [HPRD, SPIKE; PMID 16169070, 16713569]; ROBO1 [HPRD, SPIKE; PMID 12504588, 17145710]; SSRP1 [HPRD, SPIKE; PMID 16169070, 16713569]; UBQLN4 [HPRD, SPIKE; PMID 16713569]

Intercellular roles and location: adhesion, cell adhesion, cell surface, cell surface ligand, extracellular, intracellular, plasma membrane, plasma membrane transmembrane, receptor, transmembrane
SIGNOR pathways: Axon guidance